OR4F6 (Homo sapiens): relations recorded in Comparative Toxicogenomics Database
Pathway Commons computed the links between genes from records about chemicals. Many just mean that two genes share a chemical or a treatment in the cited papers.

OR4F6 is affected by CGP 52608 [PMID 28238834]; benzo[a]pyrene [PMID 27901495]; paracetamol [PMID 26690555]; valproic acid [PMID 29154799].
OR4F6 is in a complex with RORA.